A drug

[Properties]
* Formula: C11H12N4O2S
* Exact mass: 264.0681
* Mol weight: 264.31

[Efficacy]
* Antibacterial, Folic acid biosynthesis inhibitor

[Targets]
* dihydropteroate synthase

[Pathways of the targets]
* Folate biosynthesis (ko00790)

[Class]
* Antibacterial
* DG01787  Sulfonamide antibacterial
* DG01786  Long-acting sulfonamide

This drug is Sulfamerazine (INN).
KEGG drug D02435

[Classification]
* Anatomical Therapeutic Chemical (ATC) classification > D DERMATOLOGICALS > D06 ANTIBIOTICS AND CHEMOTHERAPEUTICS FOR DERMATOLOGICAL USE > D06B CHEMOTHERAPEUTICS FOR TOPICAL USE > D06BA Sulfonamides > D06BA06 Sulfamerazine
* Anatomical Therapeutic Chemical (ATC) classification > J ANTIINFECTIVES FOR SYSTEMIC USE > J01 ANTIBACTERIALS FOR SYSTEMIC USE > J01E SULFONAMIDES AND TRIMETHOPRIM > J01ED Long-acting sulfonamides > J01ED07 Sulfamerazine
* Drug groups > Antibacterial > DG01787  Sulfonamide antibacterial > DG01786  Long-acting sulfonamide
* Antimicrobials > Antibacterials > Folic acid biosynthesis inhibitor > Long-acting sulfonamide

[Comment]
* Sulfonamide
* ATC code: D06BA06 J01ED07

[Cross-references]
* CAS: 127-79-7
* PubChem: 7849493
* LigandBox: D02435
* NIKKAJI: J5.402J
